HNT1 (SGD:S000002283)
GO-CAM causal activity model. Organism: Saccharomyces cerevisiae S288C.

Annotated activities:
- HNT1 has adenosine 5'-monophosphoramidase activity [direct assay: PMID 11805111]
- HNT1 acts in nucleotide metabolic process [direct assay: PMID 11805111]
- HNT1 has zinc ion binding [automatically integrated combinatorial: PMID 30358795]
Other statements:
- HNT1 (located in cytoplasm) [high throughput direct assay: PMID 14562095]
- HNT1 (located in nucleus) [high throughput direct assay: PMID 14562095]